Regulon: Cobalamin regulon
Organism: Rhizobium etli CFN 42
Source: RegPrecise 3
Regulator type: RNA regulatory element
Size: 5 genes in 2 operons
Method: comparative genomics reconstruction; positions are relative to the first gene's start codon
Biological process: Cobalamin biosynthesis
Effector: Adenosylcobalamin
Regulator family: RF00174
Regulog: Cobalamin - Rhizobiales

Regulated operons:
Operon nrdH-nrdI-nrdE-nrdF
  Element: TACTATATCTAGTGT... at -485 (score 116.9)
  nrdH (RHE_CH03718): Glutaredoxin-like protein NrdH, required for reduction of Ribonucleotide reductase class Ib
  nrdI (RHE_CH03717): Ribonucleotide reduction protein NrdI
  nrdE (RHE_CH03716): Ribonucleotide reductase of class Ib (aerobic), alpha subunit (EC 1.17.4.1)
  nrdF (RHE_CH03715): Ribonucleotide reductase of class Ib (aerobic), beta subunit (EC 1.17.4.1)
Operon bluB
  Element: TGAAATAGATACCTC... at -229 (score 100.9)
  bluB (RHE_CH02368): Cobalamin biosynthesis protein BluB @ 5,6-dimethylbenzimidazole synthase, flavin destructase family
